Fermentation Extract of Naringenin Increases the Expression of Estrogenic Receptor B and Modulates Genes Related to the p53 Signalling Pathway, miR-200c and miR-141 in Human Colon Cancer Cells Exposed to BPA
Fermentation Extract of Naringenin Increases the Expression of Estrogenic Receptor β and Modulates Genes Related to the p53 Signalling Pathway, miR-200c and miR-141 in Human Colon Cancer Cells Exposed to BPA. Sara Julietta Lozano-Herrera, et al. Molecules. 2022 Oct;27(19):6588. PMC9572342, F9

Extrinsic and intrinsic apoptosis by naringenin treatment.

Text mining of the figure suggests these Homo sapiens genes: APAF1, TP73, PTEN, RPRM, BAX
